1 reaction in ModelSEED biochemistry, ordered through shared intermediates.

1. F(1)-ATPase (rxn08173): ADP [inside] + Phosphate [inside] + 4 H+ [outside] <=> H2O [inside] + ATP [inside] + 3 H+ [inside]. EC 3.6.3.14, 7.1.2.2; dG'0 6.2 +/- 0.0 kcal/mol (openTECR)

The MetaCyc pathway above is ATP biosynthesis.
Classes: Electron Transfer; Generation of Precursor Metabolite and Energy